Curated chemical-gene interactions, Comparative Toxicogenomics Database
Organism: organism not stated

The compound results in decreased activity of protein:
- ALDH2 (PMID 20729865)

Compound: CVT-10216 (MeSH C550386)
